Pathway: sphingolipid metabolism
Organism: Aspergillus nidulans (strain FGSC A4 / ATCC 38163 / CBS 112.46 / NRRL 194 / M139) (Emericella nidulans)

Class: Lipid metabolism

Member: Ceramide glucosyltransferase, gene gcsA, UniProt A0A1U8QQU5, EC 2.4.1.80
  an N-acylsphing-4-enine + UDP-alpha-D-glucose => a beta-D-glucosyl-(1<->1')-N-acylsphing-4-enine + UDP + H(+) [RHEA:12088]
  Location: Golgi apparatus membrane; Multi-pass membrane protein
  Evidence for the pathway: experimental (PMID:27479571)
Member: Delta 8-(E)-sphingolipid desaturase, gene sdeA, UniProt C8V7U7, EC 1.14.19.18
  an N-acylsphing-4-enine + 2 Fe(II)-[cytochrome b5] + O2 + 2 H(+) => a (4E,8E)-4-sphinga-4,8-dienine ceramide + 2 Fe(III)-[cytochrome b5] + 2 H2O [RHEA:46280]
  Location: Membrane; Multi-pass membrane protein
  Function: Delta(8)-fatty-acid desaturase which introduces a double bond at the 8-position in the long-chain base (LCB) of ceramides (PubMed:27479571). Required for the formation of the di-unsaturated sphingoid base (E,E)-sphinga-4,8-dienine during glucosylceramide (GluCer) biosynthesis (By similarity). Plays an important role in conidiation (PubMed:27479571).
  Evidence for the pathway: experimental (PMID:27479571)
Member: Sphingolipid C9-methyltransferase A, gene smtA, UniProt A0A1U8QYZ5, EC 2.1.1.317
  a (4E,8E)-4-sphinga-4,8-dienine ceramide + S-adenosyl-L-methionine => a 9-methyl-(4E,8E)-sphinga-4,8-dienine ceramide + S-adenosyl-L-homocysteine + H(+) [RHEA:46804]
  Location: Membrane; Multi-pass membrane protein
  Evidence for the pathway: experimental (PMID:27479571)
Member: Sphingolipid C9-methyltransferase B, gene smtB, UniProt A0A1U8QNM5, EC 2.1.1.317
  a (4E,8E)-4-sphinga-4,8-dienine ceramide + S-adenosyl-L-methionine => a 9-methyl-(4E,8E)-sphinga-4,8-dienine ceramide + S-adenosyl-L-homocysteine + H(+) [RHEA:46804]
  Location: Membrane; Multi-pass membrane protein
  Function: Catalyzes methylation of the sphingoid base component of glucosylceramides (GluCers) at the C9-position (PubMed:27479571). Sphingolipid C9-methylation requires 4,8-desaturated ceramides as substrates (By similarity). Glucosylceramides play important roles in growth, differentiation and pathogenicity (PubMed:27479571). The methyl group at the C9-position distinguishes fungal glucosylceramides from those of plants and animals and may thus play a role in host-pathogen interactions enabling the host to recognize the fungal attack and initiate specific defense responses (By similarity).
  Evidence for the pathway: experimental (PMID:27479571)
Member: 3-ketodihydrosphingosine reductase tsc10, gene tsc10, UniProt Q5BE65, EC 1.1.1.102
  3-oxosphinganine + NADPH + H(+) => sphinganine + NADP(+) [RHEA:22640]
  Location: Endoplasmic reticulum membrane; Single-pass membrane protein
